Curated chemical-gene interactions, Comparative Toxicogenomics Database
Organism: Homo sapiens

Interactions in context:
- the compound inhibits the reaction [ABCB1 protein results in increased transport of calcein AM] (PMID 19223659)
- the compound inhibits the reaction [ABCB11 protein results in increased import of Taurocholic Acid] (PMID 19223659)
- ABCG2 protein affects the transport of the compound (PMID 19223659)
- the compound inhibits the reaction [[Air Pollutants results in increased abundance of Particulate Matter] which results in increased phosphorylation of RAF1 protein] (PMID 36442402)
- the compound inhibits the reaction [SLCO1B1 protein results in increased uptake of estradiol-17 beta-glucuronide] (PMID 19223659)

Compound: 2-methoxy-N-(3-(4-((3-methyl-4-((6-methyl-3-pyridinyl)oxy)phenyl)amino)-6-quinazolinyl)-2-propenyl)acetamide (MeSH C521104)
